Organism: Homo sapiens
Source: DIANA-TarBase

Experimentally supported targets (31):
- BRWD1 (bromodomain and WD repeat domain containing 1)
- CCN2 (cellular communication network factor 2)
- AP1G1 (adaptor related protein complex 1 subunit gamma 1)
- C2orf69 (chromosome 2 open reading frame 69)
- SLC7A11 (solute carrier family 7 member 11)
- OSGIN2 (oxidative stress induced growth inhibitor family member 2)
- CTHRC1 (collagen triple helix repeat containing 1)
- SLC38A2 (solute carrier family 38 member 2)
- CCNI (cyclin I)
- TANK (TRAF family member associated NFKB activator)
- HYCC1 (hyccin PI4KA lipid kinase complex subunit 1)
- ECPAS (Ecm29 proteasome adaptor and scaffold)
- WNK1 (WNK lysine deficient protein kinase 1)
- HOXA9 (homeobox A9)
- ABHD17C (abhydrolase domain containing 17C, depalmitoylase)
- LARP1 (La ribonucleoprotein 1, translational regulator)
- CEMIP (cell migration inducing hyaluronidase 1)
- PPP2R5D (protein phosphatase 2 regulatory subunit B'delta)
- SSR3 (signal sequence receptor subunit 3)
- SECISBP2L (SECIS binding protein 2 like)
- ZNF638 (zinc finger protein 638)
- PSMD11 (proteasome 26S subunit, non-ATPase 11)
- ZBTB34 (zinc finger and BTB domain containing 34)
- SERPINH1 (serpin family H member 1)
- DRAM1 (DNA damage regulated autophagy modulator 1)
- MRPS30 (mitochondrial ribosomal protein S30)
- MDN1 (midasin AAA ATPase 1)
- DNAJA1 (DnaJ heat shock protein family (Hsp40) member A1)
- IARS1 (isoleucyl-tRNA synthetase 1)
- HS3ST3B1 (heparan sulfate-glucosamine 3-sulfotransferase 3B1)
- H2BC21 (H2B clustered histone 21)

microRNA: hsa-miR-183-3p
